NrdR regulon
Escherichia coli str. K-12 substr. MG1655, RegPrecise 3

Biological process: Ribonucleotide reductases
Effector: Deoxyribonucleotides
Regulator family: NrdR
Regulator locus tag: b0413
Regulog: NrdR - Enterobacteriales
Regulator type: Transcription factor
Regulation mode: repressor
Size: 9 genes in 3 operons
Method: comparative genomics reconstruction; positions are relative to the first gene's start codon

Regulated operons:
Operon nrdH-nrdI-nrdE-nrdF
  Sites: TTGCTATATATTGTGT at -120 (score 4.8); CAACTACATCTAGTAT at -89 (score 5.5)
  nrdH (b2673): Glutaredoxin-like protein NrdH, required for reduction of Ribonucleotide reductase class Ib
  nrdI (b2674): Ribonucleotide reductase stimulatory protein NrdI
  nrdE (b2675): Ribonucleotide reductase of class Ib (aerobic), alpha subunit (EC 1.17.4.1)
  nrdF (b2676): Ribonucleotide reductase of class Ib (aerobic), beta subunit (EC 1.17.4.1)
Operon nrdD-nrdG
  Sites: GCACTATATATAGACT at -208 (score 4.3); ACCCAATATGTTGTAT at -177 (score 5)
  nrdD (b4238): Ribonucleotide reductase of class III (anaerobic), large subunit (EC 1.17.4.2)
  nrdG (b4237): Ribonucleotide reductase of class III (anaerobic), activating protein (EC 1.97.1.4)
Operon nrdA-nrdB-yfaE
  Sites: CCCCTATATATAGTGT at -93 (score 5.7); GTACTACAGGTAGTCT at -62 (score 3.5)
  nrdA (b2234): Ribonucleotide reductase of class Ia (aerobic), alpha subunit (EC 1.17.4.1)
  nrdB (b2235): Ribonucleotide reductase of class Ia (aerobic), beta subunit (EC 1.17.4.1)
  yfaE (b2236): ferredoxin
